Target: KRT34
Organism: Homo sapiens
Identifier: O76011
Protein name: Keratin, type I cuticular Ha4

Regulation collected from pathway and interaction resources:
- Binding partners, no direction known: KRT75 [HuRI, IntAct; PMID 32296183]; KRT85 [HuRI, IntAct; PMID 32296183]; TXLNA [HINT, HuRI, IntAct; PMID 33961781, 32296183]; VENTX [HuRI, IntAct; PMID 32296183]

Intercellular roles and location: ecm, intracellular